Decreased, Renal ability to dilute urine leads to Occurrence, Kidney toxicity
Key event relationship 832, AOP-Wiki
Upstream event: Decreased, Renal ability to dilute urine
Downstream event: Occurrence, Kidney toxicity

Taxa (evidence): Sprague-Dawley, human

Part of:
- Kidney dysfunction by decreased thyroid hormone (AOP 128)